Phosphoribosylformylglycinamidine synthase subunit PurQ (gene PURQ, UniProt Q6G336, HMDBP13467); also called FGAM synthase, Formylglycinamide ribonucleotide amidotransferase subunit I, Glutaminase PurQ, Phosphoribosylformylglycinamidine synthase subunit I, FGAR amidotransferase I, FGAR-AT I

Organism: Bartonella henselae str. Houston-1
EC: 6.3.5.3, 3.5.1.2
Specific function: Part of the phosphoribosylformylglycinamidine synthase complex involved in the purines biosynthetic pathway. Catalyzes the ATP-dependent conversion of formylglycinamide ribonucleotide (FGAR) and glutamine to yield formylglycinamidine ribonucleotide (FGAM) and glutamate. The FGAM synthase complex is composed of three subunits. PurQ produces an ammonia molecule by converting glutamine to glutamate. PurL transfers the ammonia molecule to FGAR to form FGAM in an ATP-dependent manner. PurS interacts with PurQ and PurL and is thought to assist in the transfer of the ammonia molecule from PurQ to PurL.

Associated metabolites
Acetamidine

Pathways
Alanine, aspartate and glutamate metabolism (map00250); Arginine biosynthesis (map00220); Biosynthesis of secondary metabolites (map01110); D-Amino acid metabolism (map00470); IMP biosynthesis via de novo pathway; Purine metabolism (map00230)

Gene Ontology
Biological process: glutamine metabolic process; 'de novo' IMP biosynthetic process
Cellular component: cytoplasm
Molecular function: ATP binding; glutaminase activity; phosphoribosylformylglycinamidine synthase activity

References
PMID 15210978